Organism: Pseudomonas aeruginosa PAO1
Location: Cytoplasm
General function: Involved in nitrite reductase [NAD(P)H] activity
Specific function: Required for activity of the reductase

## Metabolites
Ammonia; Ammonium; Hydrogen ion; NAD; NADH; NADP; NADPH; Nitrite; Water

## Gene Ontology
Function: 2 iron, 2 sulfur cluster binding; binding; catalytic activity; iron-sulfur cluster binding; metal cluster binding; nitrite reductase [NAD(P)H] activity; oxidoreductase activity; oxidoreductase activity, acting on other nitrogenous compounds as donors; oxidoreductase activity, acting on other nitrogenous compounds as donors, with NAD or NADP as acceptor
Process: metabolic process; nitrate assimilation; nitrate metabolic process; nitrogen compound metabolic process; oxidation reduction

Protein: Nitrite reductase [NAD(P)H] small subunit (nirD, PA1780)